N-(2(R)-2-(hydroxamidocarbonylmethyl)-4-methylpentanoyl)-L-tryptophan methylamide
Homo sapiens, Comparative Toxicogenomics Database, MeSH C078131

N-(2(R)-2-(hydroxamidocarbonylmethyl)-4-methylpentanoyl)-L-tryptophan methylamide results in increased expression of protein:
- FASLG (PMID 12721755)
- NFKBIA (PMID 34626302)

N-(2(R)-2-(hydroxamidocarbonylmethyl)-4-methylpentanoyl)-L-tryptophan methylamide results in decreased secretion of protein:
- APLP2 (PMID 16279945)

N-(2(R)-2-(hydroxamidocarbonylmethyl)-4-methylpentanoyl)-L-tryptophan methylamide results in decreased secretion of protein alternative form:
- APP (PMID 16279945)

N-(2(R)-2-(hydroxamidocarbonylmethyl)-4-methylpentanoyl)-L-tryptophan methylamide results in decreased expression of protein:
- MMP2 (PMID 30549224)

N-(2(R)-2-(hydroxamidocarbonylmethyl)-4-methylpentanoyl)-L-tryptophan methylamide results in decreased activity of protein:
- MMP9 (PMID 34626302)

Interactions in context:
- N-(2(R)-2-(hydroxamidocarbonylmethyl)-4-methylpentanoyl)-L-tryptophan methylamide inhibits the reaction [Alprenolol promotes the reaction [[ADRB1 protein co-treated with EGFR protein] results in increased phosphorylation of MAPK1 protein]] (PMID 18787115)
- N-(2(R)-2-(hydroxamidocarbonylmethyl)-4-methylpentanoyl)-L-tryptophan methylamide inhibits the reaction [Alprenolol promotes the reaction [[ADRB1 protein co-treated with EGFR protein] results in increased phosphorylation of MAPK3 protein]] (PMID 18787115)
- N-(2(R)-2-(hydroxamidocarbonylmethyl)-4-methylpentanoyl)-L-tryptophan methylamide inhibits the reaction [Alprenolol promotes the reaction [ADRB1 protein results in increased phosphorylation of EGFR protein]] (PMID 18787115)
- N-(2(R)-2-(hydroxamidocarbonylmethyl)-4-methylpentanoyl)-L-tryptophan methylamide inhibits the reaction [Carvedilol promotes the reaction [[ADRB1 protein co-treated with EGFR protein] results in increased phosphorylation of MAPK1 protein]] (PMID 18787115)
- N-(2(R)-2-(hydroxamidocarbonylmethyl)-4-methylpentanoyl)-L-tryptophan methylamide inhibits the reaction [Carvedilol promotes the reaction [[ADRB1 protein co-treated with EGFR protein] results in increased phosphorylation of MAPK3 protein]] (PMID 18787115)
- N-(2(R)-2-(hydroxamidocarbonylmethyl)-4-methylpentanoyl)-L-tryptophan methylamide inhibits the reaction [Carvedilol promotes the reaction [ADRB1 protein results in increased phosphorylation of EGFR protein]] (PMID 18787115)
- N-(2(R)-2-(hydroxamidocarbonylmethyl)-4-methylpentanoyl)-L-tryptophan methylamide inhibits the reaction [Dobutamine promotes the reaction [[ADRB1 protein co-treated with EGFR protein] results in increased phosphorylation of MAPK1 protein]] (PMID 18787115)
- N-(2(R)-2-(hydroxamidocarbonylmethyl)-4-methylpentanoyl)-L-tryptophan methylamide inhibits the reaction [Dobutamine promotes the reaction [[ADRB1 protein co-treated with EGFR protein] results in increased phosphorylation of MAPK3 protein]] (PMID 18787115)
- N-(2(R)-2-(hydroxamidocarbonylmethyl)-4-methylpentanoyl)-L-tryptophan methylamide inhibits the reaction [Dobutamine promotes the reaction [ADRB1 protein results in increased phosphorylation of EGFR protein]] (PMID 18787115)
- N-(2(R)-2-(hydroxamidocarbonylmethyl)-4-methylpentanoyl)-L-tryptophan methylamide inhibits the reaction [Tetradecanoylphorbol Acetate results in increased secretion of APLP2 protein] (PMID 16279945)
- N-(2(R)-2-(hydroxamidocarbonylmethyl)-4-methylpentanoyl)-L-tryptophan methylamide inhibits the reaction [Particulate Matter results in increased secretion of AR protein] (PMID 24555532)
- N-(2(R)-2-(hydroxamidocarbonylmethyl)-4-methylpentanoyl)-L-tryptophan methylamide inhibits the reaction [Vehicle Emissions results in increased secretion of AR protein] (PMID 24555532)
- N-(2(R)-2-(hydroxamidocarbonylmethyl)-4-methylpentanoyl)-L-tryptophan methylamide inhibits the reaction [[Estradiol co-treated with Progesterone] results in decreased expression of BMP2 mRNA] (PMID 20660070)
- N-(2(R)-2-(hydroxamidocarbonylmethyl)-4-methylpentanoyl)-L-tryptophan methylamide inhibits the reaction [Particulate Matter results in increased secretion of CSF2 protein] (PMID 22581348)
- N-(2(R)-2-(hydroxamidocarbonylmethyl)-4-methylpentanoyl)-L-tryptophan methylamide inhibits the reaction [Particulate Matter results in increased secretion of CXCL8 protein] (PMID 24555532)
- N-(2(R)-2-(hydroxamidocarbonylmethyl)-4-methylpentanoyl)-L-tryptophan methylamide inhibits the reaction [Vehicle Emissions results in increased secretion of CXCL8 protein] (PMID 24555532)
- N-(2(R)-2-(hydroxamidocarbonylmethyl)-4-methylpentanoyl)-L-tryptophan methylamide inhibits the reaction [Capsaicin results in increased phosphorylation of EGFR protein] (PMID 20660715)
- N-(2(R)-2-(hydroxamidocarbonylmethyl)-4-methylpentanoyl)-L-tryptophan methylamide inhibits the reaction [Zinc results in increased phosphorylation of EGFR protein] (PMID 12972402)
- N-(2(R)-2-(hydroxamidocarbonylmethyl)-4-methylpentanoyl)-L-tryptophan methylamide inhibits the reaction [[Estradiol co-treated with Progesterone] results in decreased expression of HMGA1 mRNA] (PMID 20660070)
- N-(2(R)-2-(hydroxamidocarbonylmethyl)-4-methylpentanoyl)-L-tryptophan methylamide inhibits the reaction [[Estradiol co-treated with Progesterone] results in decreased expression of IL13RA2 mRNA] (PMID 20660070)
- N-(2(R)-2-(hydroxamidocarbonylmethyl)-4-methylpentanoyl)-L-tryptophan methylamide inhibits the reaction [[Estradiol co-treated with Progesterone] results in decreased expression of INHBA mRNA] (PMID 20660070)
- N-(2(R)-2-(hydroxamidocarbonylmethyl)-4-methylpentanoyl)-L-tryptophan methylamide inhibits the reaction [Acrolein results in increased expression of MMP14 mRNA] (PMID 19661247)
- N-(2(R)-2-(hydroxamidocarbonylmethyl)-4-methylpentanoyl)-L-tryptophan methylamide inhibits the reaction [Acrolein results in increased expression of MMP9 mRNA] (PMID 18006877)
- N-(2(R)-2-(hydroxamidocarbonylmethyl)-4-methylpentanoyl)-L-tryptophan methylamide inhibits the reaction [Acrolein results in increased expression of MUC5AC mRNA] (PMID 15531749)
- N-(2(R)-2-(hydroxamidocarbonylmethyl)-4-methylpentanoyl)-L-tryptophan methylamide inhibits the reaction [[Estradiol co-treated with Progesterone] results in decreased expression of SHH mRNA] (PMID 20660070)
- N-(2(R)-2-(hydroxamidocarbonylmethyl)-4-methylpentanoyl)-L-tryptophan methylamide inhibits the reaction [[Estradiol co-treated with Progesterone] results in decreased expression of STC1 mRNA] (PMID 20660070)
- N-(2(R)-2-(hydroxamidocarbonylmethyl)-4-methylpentanoyl)-L-tryptophan methylamide inhibits the reaction [[Estradiol co-treated with Progesterone] results in decreased expression of STC2 mRNA] (PMID 20660070)
- N-(2(R)-2-(hydroxamidocarbonylmethyl)-4-methylpentanoyl)-L-tryptophan methylamide inhibits the reaction [Particulate Matter results in increased secretion of TGFA protein] (PMID 24555532)
- N-(2(R)-2-(hydroxamidocarbonylmethyl)-4-methylpentanoyl)-L-tryptophan methylamide inhibits the reaction [Vehicle Emissions results in increased secretion of TGFA protein] (PMID 24555532)
- N-(2(R)-2-(hydroxamidocarbonylmethyl)-4-methylpentanoyl)-L-tryptophan methylamide inhibits the reaction [[Estradiol co-treated with Progesterone] results in decreased expression of TNFAIP6 mRNA] (PMID 20660070)
- N-(2(R)-2-(hydroxamidocarbonylmethyl)-4-methylpentanoyl)-L-tryptophan methylamide inhibits the reaction [[Estradiol co-treated with Progesterone] results in decreased expression of TNFRSF11B mRNA] (PMID 20660070)

Effects on cell and tissue processes:
- N-(2(R)-2-(hydroxamidocarbonylmethyl)-4-methylpentanoyl)-L-tryptophan methylamide affects the reaction [RNF213 protein affects angiogenesis], in Human Umbilical Vein Endothelial Cells (PMID 26278786)
- N-(2(R)-2-(hydroxamidocarbonylmethyl)-4-methylpentanoyl)-L-tryptophan methylamide results in increased apoptotic process, in Mammary Glands, Human, Cell Line, Tumor (PMID 12721755)
- N-(2(R)-2-(hydroxamidocarbonylmethyl)-4-methylpentanoyl)-L-tryptophan methylamide results in decreased cellular response to gamma radiation, in Neural Stem Cells, Cell Line, Tumor (PMID 34626302)
- [N-(2(R)-2-(hydroxamidocarbonylmethyl)-4-methylpentanoyl)-L-tryptophan methylamide results in decreased cellular response to gamma radiation] which affects regulation of apoptotic process, in Neural Stem Cells, Cell Line, Tumor (PMID 34626302)
- [N-(2(R)-2-(hydroxamidocarbonylmethyl)-4-methylpentanoyl)-L-tryptophan methylamide results in decreased cellular response to gamma radiation] which affects regulation of ERK1 and ERK2 cascade, in Neural Stem Cells, Cell Line, Tumor (PMID 34626302)
- [N-(2(R)-2-(hydroxamidocarbonylmethyl)-4-methylpentanoyl)-L-tryptophan methylamide results in decreased cellular response to gamma radiation] which affects the expression of and affects the activity of MMP9 protein, in Neural Stem Cells, Cell Line, Tumor (PMID 34626302)
- [N-(2(R)-2-(hydroxamidocarbonylmethyl)-4-methylpentanoyl)-L-tryptophan methylamide results in decreased cellular response to gamma radiation] which affects the expression of BIRC3 mRNA, in Neural Stem Cells, Cell Line, Tumor (PMID 34626302)
- [N-(2(R)-2-(hydroxamidocarbonylmethyl)-4-methylpentanoyl)-L-tryptophan methylamide results in decreased cellular response to gamma radiation] which affects the expression of CCN2 mRNA, in Neural Stem Cells, Cell Line, Tumor (PMID 34626302)
- [N-(2(R)-2-(hydroxamidocarbonylmethyl)-4-methylpentanoyl)-L-tryptophan methylamide results in decreased cellular response to gamma radiation] which affects the expression of CDH1 mRNA, in Neural Stem Cells, Cell Line, Tumor (PMID 34626302)
- [N-(2(R)-2-(hydroxamidocarbonylmethyl)-4-methylpentanoyl)-L-tryptophan methylamide results in decreased cellular response to gamma radiation] which affects the expression of CXCR4 mRNA, in Neural Stem Cells, Cell Line, Tumor (PMID 34626302)
- [N-(2(R)-2-(hydroxamidocarbonylmethyl)-4-methylpentanoyl)-L-tryptophan methylamide results in decreased cellular response to gamma radiation] which affects the expression of HMGB1 mRNA, in Neural Stem Cells, Cell Line, Tumor (PMID 34626302)
- [N-(2(R)-2-(hydroxamidocarbonylmethyl)-4-methylpentanoyl)-L-tryptophan methylamide results in decreased cellular response to gamma radiation] which affects the expression of ID1 mRNA, in Neural Stem Cells, Cell Line, Tumor (PMID 34626302)
- [N-(2(R)-2-(hydroxamidocarbonylmethyl)-4-methylpentanoyl)-L-tryptophan methylamide results in decreased cellular response to gamma radiation] which affects the expression of IKBKB protein, in Neural Stem Cells, Cell Line, Tumor (PMID 34626302)
- [N-(2(R)-2-(hydroxamidocarbonylmethyl)-4-methylpentanoyl)-L-tryptophan methylamide results in decreased cellular response to gamma radiation] which affects the expression of IL1B mRNA, in Neural Stem Cells, Cell Line, Tumor (PMID 34626302)
- [N-(2(R)-2-(hydroxamidocarbonylmethyl)-4-methylpentanoyl)-L-tryptophan methylamide results in decreased cellular response to gamma radiation] which affects the expression of KISS1 mRNA, in Neural Stem Cells, Cell Line, Tumor (PMID 34626302)
- [N-(2(R)-2-(hydroxamidocarbonylmethyl)-4-methylpentanoyl)-L-tryptophan methylamide results in decreased cellular response to gamma radiation] which affects the expression of KRAS mRNA, in Neural Stem Cells, Cell Line, Tumor (PMID 34626302)
- [N-(2(R)-2-(hydroxamidocarbonylmethyl)-4-methylpentanoyl)-L-tryptophan methylamide results in decreased cellular response to gamma radiation] which affects the expression of LTBP1 mRNA, in Neural Stem Cells, Cell Line, Tumor (PMID 34626302)
- [N-(2(R)-2-(hydroxamidocarbonylmethyl)-4-methylpentanoyl)-L-tryptophan methylamide results in decreased cellular response to gamma radiation] which affects the expression of MCAM mRNA, in Neural Stem Cells, Cell Line, Tumor (PMID 34626302)
- [N-(2(R)-2-(hydroxamidocarbonylmethyl)-4-methylpentanoyl)-L-tryptophan methylamide results in decreased cellular response to gamma radiation] which affects the expression of MET mRNA, in Neural Stem Cells, Cell Line, Tumor (PMID 34626302)
- [N-(2(R)-2-(hydroxamidocarbonylmethyl)-4-methylpentanoyl)-L-tryptophan methylamide results in decreased cellular response to gamma radiation] which affects the expression of MMP14 mRNA, in Neural Stem Cells, Cell Line, Tumor (PMID 34626302)
- [N-(2(R)-2-(hydroxamidocarbonylmethyl)-4-methylpentanoyl)-L-tryptophan methylamide results in decreased cellular response to gamma radiation] which affects the expression of MMP1 mRNA, in Neural Stem Cells, Cell Line, Tumor (PMID 34626302)
- [N-(2(R)-2-(hydroxamidocarbonylmethyl)-4-methylpentanoyl)-L-tryptophan methylamide results in decreased cellular response to gamma radiation] which affects the expression of MMP9 mRNA, in Neural Stem Cells, Cell Line, Tumor (PMID 34626302)
- [N-(2(R)-2-(hydroxamidocarbonylmethyl)-4-methylpentanoyl)-L-tryptophan methylamide results in decreased cellular response to gamma radiation] which affects the expression of NEDD9 mRNA, in Neural Stem Cells, Cell Line, Tumor (PMID 34626302)
- [N-(2(R)-2-(hydroxamidocarbonylmethyl)-4-methylpentanoyl)-L-tryptophan methylamide results in decreased cellular response to gamma radiation] which affects the expression of NFKB1 protein, in Neural Stem Cells, Cell Line, Tumor (PMID 34626302)
- [N-(2(R)-2-(hydroxamidocarbonylmethyl)-4-methylpentanoyl)-L-tryptophan methylamide results in decreased cellular response to gamma radiation] which affects the expression of NFKB1 protein modified form, in Neural Stem Cells, Cell Line, Tumor (PMID 34626302)
- [N-(2(R)-2-(hydroxamidocarbonylmethyl)-4-methylpentanoyl)-L-tryptophan methylamide results in decreased cellular response to gamma radiation] which affects the expression of NFKBIA protein modified form, in Neural Stem Cells, Cell Line, Tumor (PMID 34626302)
- [N-(2(R)-2-(hydroxamidocarbonylmethyl)-4-methylpentanoyl)-L-tryptophan methylamide results in decreased cellular response to gamma radiation] which affects the expression of NME5 mRNA, in Neural Stem Cells, Cell Line, Tumor (PMID 34626302)
- [N-(2(R)-2-(hydroxamidocarbonylmethyl)-4-methylpentanoyl)-L-tryptophan methylamide results in decreased cellular response to gamma radiation] which affects the expression of RELA protein, in Neural Stem Cells, Cell Line, Tumor (PMID 34626302)
- [N-(2(R)-2-(hydroxamidocarbonylmethyl)-4-methylpentanoyl)-L-tryptophan methylamide results in decreased cellular response to gamma radiation] which affects the expression of RELA protein modified form, in Neural Stem Cells, Cell Line, Tumor (PMID 34626302)
- [N-(2(R)-2-(hydroxamidocarbonylmethyl)-4-methylpentanoyl)-L-tryptophan methylamide results in decreased cellular response to gamma radiation] which affects the expression of RELB protein, in Neural Stem Cells, Cell Line, Tumor (PMID 34626302)
- [N-(2(R)-2-(hydroxamidocarbonylmethyl)-4-methylpentanoyl)-L-tryptophan methylamide results in decreased cellular response to gamma radiation] which affects the expression of VEGFA mRNA, in Neural Stem Cells, Cell Line, Tumor (PMID 34626302)
- N-(2(R)-2-(hydroxamidocarbonylmethyl)-4-methylpentanoyl)-L-tryptophan methylamide inhibits the reaction [MMP9 protein results in increased positive regulation of NF-kappaB transcription factor activity], in Neural Stem Cells, Cell Line, Tumor (PMID 34626302)
